MIBiG BGC0002918: cocoyamide A

Organism: Pseudomonas cow5  (NCBI taxon 2981253)
Biosynthetic class: NRPS, Type I
Locus: JAPHVP010000001.1, positions 6186107-6230389. Evidence linking the locus to the compound: Correlation of genomic and metabolomic data [doi:10.1128/msystems.00988-22, doi:10.1111/1462-2920.14520]
Annotation: completeness complete, quality high, entry pending.

Compounds
- cocoyamide A: C66H115N13O19, 1393.8400 Da; class Lipopeptide; SMILES CC(CC(NC1=O)C(NC(CO)C(NC(C(CC)C)C(OCC(NC(C(NC(C(NC(C(C(CC)C)NC(C(CCC(N)=O)NC(C(CC(O)=O)NC(C(CC(C)C)NC(CC(O)CCCCCCC)=O)=O)=O)=O)=O)CC(C)C)=O)CCC(N)=O)=O)C(NC1CC(C)C)=O)=O)=O)=O)C; bioactivity: antibacterial at 1.0 mg/mL, surfactant at 23.0 micromolar, swarming motility at 0.1 mg/mL; structure evidence: NMR [doi:10.1111/1462-2920.14520]

Genes, in cluster order
- OQ248_28165 (MCX2546855.1): LuxR C-terminal-related transcriptional regulator
- OQ248_28170 (MCX2546856.1): MacB family efflux pump subunit. predicted role: transport
- macA (OQ248_28175, MCX2546857.1): macrolide transporter subunit MacA. predicted role: transport
- OQ248_28180 (MCX2546858.1): amino acid adenylation domain-containing protein. predicted role: biosynthetic; domain order Condensation_Dual - AMP-binding - PCP - Condensation_LCL - AMP-binding - PCP - Condensation_LCL - AMP-binding - PCP - Condensation_Dual - AMP-binding - PCP - Thioesterase - Thioesterase
- OQ248_28185 (MCX2546859.1): amino acid adenylation domain-containing protein. predicted role: biosynthetic; domain order Condensation_Dual - AMP-binding - PCP - Condensation_Dual - AMP-binding - PCP - Condensation_Dual - AMP-binding - PCP - Condensation_Dual - AMP-binding - PCP - Condensation_Dual - AMP-binding - PCP
- OQ248_28190 (MCX2546860.1): amino acid adenylation domain-containing protein. predicted role: biosynthetic; domain order Condensation_Starter - AMP-binding - PCP - Condensation_Dual - AMP-binding - PCP
- OQ248_28195 (MCX2546861.1): helix-turn-helix transcriptional regulator
- adeC (OQ248_28200, MCX2546862.1): AdeC/AdeK/OprM family multidrug efflux complex outer membrane factor. predicted role: transport

References: doi:10.1128/msystems.00988-22, doi:10.1111/1462-2920.14520, doi:10.1021/acs.jnatprod.8b00747